Organisms with evidence: Escherichia coli str. K-12 substr. MG1655
Source: MetaCyc

Reactions in order:
1. MoO2-molybdopterin cofactor + GTP + H+ => guanylyl molybdenum cofactor + diphosphate (EC 2.7.7.77)
   enzyme: molybdenum cofactor guanylyltransferase [Escherichia coli], encoded by mobA (b3857); cofactors: Mg2+; located in cytosol

Genes (1): mobA

This is the pathway guanylyl molybdenum cofactor biosynthesis

Identifier: PWY-5964
Synonyms: MGD biosynthesis; molybdopterin guanine dinucleotide biosynthesis
Pathway class: Molybdenum-Containing Cofactor Biosynthesis
Linked pathways: MoO2(OH)-molybdopterin cofactor -> molybdenum cofactor biosynthesis
Expected taxonomic range: Bacteria
